ModelSEED biochemistry: EC 2.10.1

2 reactions.

H+ + Molybdate + Adenylated molybdopterin => H2O + AMP + Molybdoenzyme molybdenum cofactor
  adenylyl-molybdopterin:molybdate molybdate transferase (AMP-forming), rxn16583; EC 2.10.1.1; KEGG R09735; MetaCyc RXN-8348; Rhea 35047, 35048, 35049, 35050; also called Cnx1 (ambiguous); MoeA; molybdopterin molybdotransferase
H+ + Molybdate + Adenylated molybdopterin => H2O + AMP + Molybdoenzyme molybdenum cofactor
  RXN-8348, rxn30957; EC 2.10.1.1; KEGG R09735; MetaCyc RXN-8348; Rhea 35047, 35048, 35049, 35050; also called Cnx1 (ambiguous); MoeA; adenylyl-molybdopterin:molybdate molybdate transferase (AMP-forming); molybdopterin molybdotransferase; obsolete duplicate of rxn16583